Organism: Psychromonas ingrahamii (strain DSM 17664 / CCUG 51855 / 37)

Member: 2-succinyl-5-enolpyruvyl-6-hydroxy-3-cyclohexene-1-carboxylate synthase, gene menD (Ping_0352), UniProt A1SRV2, EC 2.2.1.9
  isochorismate + 2-oxoglutarate + H(+) = 5-enolpyruvoyl-6-hydroxy-2-succinyl-cyclohex-3-ene-1-carboxylate + CO2 [RHEA:25593]
  Cofactors: Mg(2+), Mn(2+), thiamine diphosphate
  Function: Catalyzes the thiamine diphosphate-dependent decarboxylation of 2-oxoglutarate and the subsequent addition of the resulting succinic semialdehyde-thiamine pyrophosphate anion to isochorismate to yield 2-succinyl-5-enolpyruvyl-6-hydroxy-3-cyclohexene-1-carboxylate (SEPHCHC).
  Evidence for the pathway: by sequence model

Sub-pathway: menaquinol from 1,4-dihydroxy-2-naphthoate
Step 2 of 2: Ubiquinone/menaquinone biosynthesis C-methyltransferase UbiE, gene ubiE (Ping_0323), UniProt A1SRS4, EC 2.1.1.163, 2.1.1.201
  a 2-demethylmenaquinol + S-adenosyl-L-methionine = a menaquinol + S-adenosyl-L-homocysteine + H(+) [RHEA:42640]
  a 2-methoxy-6-(all-trans-polyprenyl)benzene-1,4-diol + S-adenosyl-L-methionine = a 5-methoxy-2-methyl-3-(all-trans-polyprenyl)benzene-1,4-diol + S-adenosyl-L-homocysteine + H(+) [RHEA:28286]
  Function: Methyltransferase required for the conversion of demethylmenaquinol (DMKH2) to menaquinol (MKH2) and the conversion of 2-polyprenyl-6-methoxy-1,4-benzoquinol (DDMQH2) to 2-polyprenyl-3-methyl-6-methoxy-1,4-benzoquinol (DMQH2).
  Evidence for the pathway: by sequence model

Pathway: menaquinone biosynthesis (quinol/quinone metabolism) in Psychromonas ingrahamii (strain DSM 17664 / CCUG 51855 / 37).
